Triglyceride, VLDL, and plasma ketone production pathway
Rescue of Mtp siRNA-induced hepatic steatosis by DGAT2 siRNA silencing. Samnang Tep, et al. J Lipid Res. 2012 May;53(5):859-867. PMC3329385, F1

Triglyceride, VLDL, and plasma ketone production pathway. In the glycerol phosphate pathway, GPAT catalyzes the synthesis of mono-acyl glycerol (MAG), followed by conversion to diacyl glycerol (DAG) by LPAT, which in turn gets converted to triacylglycerols (TAG) by DGAT. MTP loads TAG onto ApoB to form the VLDL particles. The alternate pathway shown is fatty acid oxidation to plasma ketones. [Adapted from R. A. Coleman, Mol Cell Biol 22 (2002) page 8204]

Possible Homo sapiens genes, matched automatically to the figure's text: MAG, DGAT1, MTTP, APOB, PPAT
